# (Gal)4 (GlcNAc)6 (LFuc)1 (Man)3 (Asn)1
KEGG glycan G11024

Properties:
* Mass: 2500.3 (Asn)
* Composition: (Gal)4 (GlcNAc)6 (LFuc)1 (Man)3 (Asn)1

Cross-references:
* CCSD
* GlyTouCan: G63889NK
* JCGGDB: JCGG-STR003679
